# ACD-A solution and MAP solution
KEGG drug D08744
Also called: Karmi AMAP (TN)

Properties
- Component: ACD-A solution, MAP solution

Efficacy
- Blood preservation

Classification
- Therapeutic category of drugs in Japan > 3  Agents affecting metabolism > 33  Blood and body fluid agents > 333  Anticoagulants > 3339  Others

Comment
- Therapeutic category: 3339
- Product: D08744<JP>

Cross-references
- PubChem: 96025427
